Regulated operon: fur
Organism: Bacillus subtilis 168
Source: DBTBS 4.1

Genes
Genes Synonyms Direction Genome position Function COG ID
fur yqkL - 2449841..2450290 COG0735P

Operon evidence: Genome analysis
Reference: Fuangthong M, et al. (2002)
Comments: Northern blotting results in BSORF show a fur-ripX-drm-punA transcript and a monocistronic fur transcript.

Promoters

Binding factor Regulation Location Absolute position Binding seq.(cis-element) Experimental evidence
PerR Negative -61:-29 2450346..2450378 TTATTTATCAGTTTATAATAATTATAGTTGGAA Fuangthong M, et al. (2002): FT
SigA Promoter -39:+9 2450309..2450356 TATAGTTGGAACTCTGCGCGTATTTTGTTATAATGAGTCATGGAATGC Fuangthong M, et al. (2002): PE HM

Terminator

Terminator sequence Absolute position Position from stop codon Free energy [kcal/mol] Downstream of
GCGAACCTTTTCTCATGGGGAAAGGGTTTTTTGCTGTTTCT
     >>>>>>>>>   <<<<<<<<<
2449803..2449823
18..38
-11.7
fur
